Text mining of the figure suggests these Homo sapiens genes: SGCD, SGCA, SGCB, SGCG, DMD, MYL2, TNF, MYL3, MYH6

Paper: PMC6230871
Pathway figure: Genes altered in NHE1 transgenic hearts were enriched in KEGG hypertrophic cardiomyopathy (HCM) pathway
